Schematic model of CSFV manipulate UPR and its potential outcome
CSFV Infection Up-Regulates the Unfolded Protein Response to Promote Its Replication. Wencheng He, et al. Front Microbiol. 2017;8:2129. PMC5673830, F8

Schematic model of CSFV manipulate UPR and its potential outcome. CSFV activated the IRE1pathway at the initial stage of infection likely due to a reduction in cytoplasm Ca2+, the activation of IRE1 pathway benefit viral replication through GRP78 up-regulation. Dotted lines with arrows indicate tentative relationships that warrant confirmation.

Automatic matches of the figure's words to Homo sapiens gene names (unchecked): ERN1, CA3, HSPA5
